Causal activity model. Organism: Saccharomyces cerevisiae S288C.

Other statements:
- FAA4 (located in lipid droplet) [direct assay: PMID 34161133]

Gene products: FAA4

Model: enabled by FAA4 Scer